Receptors and signaling pathways mainly contributing to anti‐inflammatory polarization of microglia
How to reprogram microglia toward beneficial functions. Marta Fumagalli, et al. Glia. 2018 Dec;66(12):2531-2549. PMC6585737, F1

Schematic representation of receptors and signaling pathways mainly contributing to anti‐inflammatory polarization of microglia. Stimulation of histamine receptors H1R and H4R induces persistent ERK1/2 phosphorylation, that leads to pNF‐κB downregulation and reduces the expression of NADPH oxidase 2 (NOX2), dampening pro‐inflammatory responses. Similarly, the endocannabinoid type 2 receptor (CB2) induces sustained ERK1/2 phosphorylation causing pNF‐κB downregulation. GABA receptors are also involved in reducing microglia reactivity through the activation of NOX4. The nicotinic α7 receptor decreases pNF‐κB and its p65 subunit and inhibits p38‐MAPK. Blocking the voltage independent KCa3.1 channels and the voltage‐gated Kv1.3 also results in inhibition of p38‐MAPK pathway and of iNOS and COX expression. IL‐10, upon binding of its receptor, suppresses pro‐inflammatory cytokine production through induction of suppressor of cytokine signalling (SOCS)1 and (SOCS)3 proteins. These proteins, in turn, inhibit the cytokine‐activated Janus kinase (JAK)/ STAT‐1 signaling pro‐inflammatory pathway. The transcription factor signal transducer and activator of transcription (STAT) 3 is instead induced by the activation of sphingosine‐1‐phosphate (S1P) receptors through its ligand FTY720, resulting in attenuation of microglia‐mediated neuroinflammation. NGF, through activation of Trk‐A receptor, reduces cytokine/chemokine secretion, microglia motility, phagocytosis, and degradative pathways. The activation of the tyrosine kinase AXL receptor by pro‐resolving lipid mediators suppresses the pro‐inflammatory microglial phenotype by dampening type I interferon (IFN) signaling. The melanocortins α‐MSH and NDP‐MSH, through G protein‐coupled receptors, enhance PPAR‐γ, and Arg1 expression and promote IL‐10 release. Upon stimulation with IL‐4, IL‐4 receptor (IL‐4R) induces activation of STAT‐6, with consequent increase in Arg1, mannose receptor CD206 and PPAR‐γ expression and with induction (and release) of anti‐inflammatory cytokines like IL‐4, IL‐10, IL‐13. For specific references see text

Possible Homo sapiens genes, matched automatically to the figure's text: NOX4, STAT3, TRA, IL4R, SOCS1, SOCS3, NGF, AXL
